Thyrotropin-releasing hormone receptor signaling pathway
Source: PANTHER, through Pathway Commons. Organism: Homo sapiens.
These relations were computed from reaction records, so a cited paper may support only one of the underlying steps.

Network:
diglyceride affects PRKCA, PRKCB, PRKCG, PRKCH, PRKCI, PRKCZ [PMID 13678960]; PRKCD [PMID 11399424, 11749377, 13678960, 16216232, 16678913]; PRKCE [PMID 11749377, 13678960, 16678913]; PRKCQ [PMID 13678960, 15221855, 15343367].
calcium(2+) affects CGA, SNAP25, SNAP29, STX3, TSHB, VAMP1, VAMP2, VAMP3, VAMP8; SNAP23 [PMID 18692471, 21762455, 23613522, 24319447, 25083866].
GTP(4-) affects PLCB1, PLCB2, PLCB3, PLCB4, PLCD1, PLCD4, PLCE1, PLCG1, PLCG2, PLCL1, PLCZ1.
BLNK changes the state of ITPR1 [PMID 1374290, 1376928, 1599430, 1705565, 2011584, 2841328 and 5 more]; PRKCB [PMID 1319997, 1374290, 1376928, 1599430, 1705565, 1708307 and 39 more].
BTK changes the state of ITPR1 [PMID 1374290, 1376928, 1599430, 1705565, 2011584, 2841328 and 10 more]; PRKCB [PMID 1319997, 1374290, 1376928, 1599430, 1705565, 1708307 and 45 more].
Each of GNA11, GNA14, GNAQ changes the state of PLCB1, PLCB3 [PMID 1328213, 8316840, 9115251, 12039967]; PLCB2 [PMID 1328213, 8316840, 9115251, 10766244, 10779527, 12039967 and 2 more]; PLCB4, PLCD1, PLCD4, PLCE1, PLCG2, PLCL1, PLCZ1; PLCG1 [PMID 7513258, 9299537, 9681449, 10734310, 12761884].
GNB1 changes the state of PLCB1 [PMID 1328213, 8316840, 12039967, 17675482]; PLCB2 [PMID 1328213, 8316840, 10766244, 10779527, 12039967, 12716374 and 2 more]; PLCB3 [PMID 1328213, 8316840, 10669417, 12039967, 17675482]; PLCB4, PLCD1, PLCD4, PLCE1, PLCL1, PLCZ1; PLCG1 [PMID 1374684, 1381348, 1656221, 2466336, 2833705, 7517665 and 143 more]; PLCG2 [PMID 1374684, 1381348, 2466336, 2833705, 7517665, 7543144 and 135 more].
Each of GNB2, GNB3, GNB4, GNG10, GNG12, GNG3, GNG4, GNG5, GNG7, GNG8, GNGT2 changes the state of PLCB1, PLCB2, PLCB3, PLCB4, PLCD1, PLCD4, PLCE1, PLCL1, PLCZ1; PLCG1 [PMID 1374684, 1381348, 1656221, 2466336, 2833705, 7517665 and 143 more]; PLCG2 [PMID 1374684, 1381348, 2466336, 2833705, 7517665, 7543144 and 135 more].
GNB5 changes the state of PLCB1, PLCB3, PLCB4, PLCD1, PLCD4, PLCE1, PLCL1, PLCZ1; PLCB2 [PMID 10212262]; PLCG1 [PMID 1374684, 1381348, 1656221, 2466336, 2833705, 7517665 and 143 more]; PLCG2 [PMID 1374684, 1381348, 2466336, 2833705, 7517665, 7543144 and 135 more].
GNG2 changes the state of PLCB1 [PMID 1328213, 8316840, 12039967, 17675482]; PLCB2 [PMID 1328213, 8316840, 10212262, 10766244, 10779527, 12039967 and 3 more]; PLCB3 [PMID 1328213, 8316840, 10669417, 12039967, 17675482]; PLCB4, PLCD1, PLCD4, PLCE1, PLCL1, PLCZ1; PLCG1 [PMID 1374684, 1381348, 1656221, 2466336, 2833705, 7517665 and 143 more]; PLCG2 [PMID 1374684, 1381348, 2466336, 2833705, 7517665, 7543144 and 135 more].
GRB2 changes the state of ITPR1 [PMID 1374290, 1376928, 1599430, 1705565, 2011584, 2841328 and 10 more]; PRKCB [PMID 1334462, 1374290, 1376928, 1599430, 1705565, 2011584 and 23 more].
Each of PLCB1, PLCB2, PLCB3 changes the state of ITPR1 [PMID 1333955, 1374290, 1376928, 1599430, 1644792, 1705565 and 26 more]; PRKCB [PMID 1319997, 1333955, 1374290, 1376928, 1599430, 1644792 and 60 more].
PLCB4 changes the state of ITPR1 [PMID 1333955, 1644792, 2550068, 2841328, 7612269, 7890667 and 18 more]; PRKCB [PMID 1333955, 1644792, 2550068, 2841328, 7612269, 7890667 and 24 more].
Each of PLCD1, PLCE1, PLCZ1 changes the state of ITPR1 [PMID 1333955, 1644792, 2550068, 2841328, 7890667, 8407970 and 14 more]; PRKCB [PMID 1333955, 1644792, 2550068, 2841328, 7890667, 8387275 and 19 more].
PLCD4 changes the state of ITPR1 [PMID 11413485, 15037625, 15140260, 17429043]; PRKCB.
PLCG1 changes the state of ITPR1 [PMID 1333955, 1644792, 2550068, 2841328, 7612269, 7890667 and 18 more]; PRKCB [PMID 1319997, 1333955, 1644792, 1708307, 2550068, 2558572 and 54 more].
PLCG2 changes the state of ITPR1 [PMID 1333955, 1374290, 1376928, 1599430, 1644792, 1705565 and 26 more]; PRKCB [PMID 1319997, 1333955, 1334462, 1374290, 1376928, 1599430 and 63 more].
Each of PLCL1, SOS2 changes the state of ITPR1, PRKCB.
Each of PRKCA, PRKCB, PRKCD, PRKCE, PRKCG, PRKCH, PRKCI, PRKCQ, PRKCZ changes the state of CACNA1A, CACNA1B, CACNA1E, CACNB1, CACNB2, CACNB3, CACNB4.
Each of SNAP23, SNAP25, SNAP29, STX3, VAMP1, VAMP2, VAMP3, VAMP8 changes the state of CGA, TRH, TSHB.
SOS1 changes the state of ITPR1 [PMID 1374290, 1376928, 1599430, 1705565, 2011584, 2841328 and 10 more]; PRKCB [PMID 1374290, 1376928, 1599430, 1705565, 2011584, 2841328 and 16 more].
1-phosphatidyl-1D-myo-inositol 4,5-bisphosphate is consumed under control of BLNK, BTK, GRB2, SOS1, SOS2; PLCB1 [PMID 11672421, 11752597, 15219998, 15343367, 17376402]; PLCB2 [PMID 1644792, 11672421, 11752597, 15219998, 15343367, 17376402]; PLCB3, PLCB4 [PMID 1644792, 2167438, 7607669, 7612006, 7633416, 7789993 and 21 more]; PLCD1 [PMID 1644792, 2167438, 7607669, 7612006, 7633416, 7789993 and 17 more]; PLCD4, PLCE1, PLCL1, PLCZ1 [PMID 1644792, 2167438, 7607669, 7612006, 7633416, 7789993 and 16 more]; PLCG1 [PMID 1644792, 2167438, 7486687, 7607669, 7612006, 7633416 and 27 more]; PLCG2 [PMID 1644792, 2167438, 7607669, 7612006, 7633416, 7789993 and 26 more].
1-phosphatidyl-1D-myo-inositol 4,5-bisphosphate is used to produce 1D-myo-inositol 1,4,5-trisphosphate [PMID 7486687, 10579907, 11399424, 11672421, 11752597, 13678960 and 5 more]; diglyceride [PMID 1644792, 2167438, 7486687, 7607669, 7612006, 7633416 and 28 more].
BLNK controls production of 1D-myo-inositol 1,4,5-trisphosphate [PMID 1319997, 1708307, 2558572, 3144974, 8125934, 8316840 and 20 more]; diglyceride.
BTK controls production of 1D-myo-inositol 1,4,5-trisphosphate [PMID 1319997, 1708307, 2558572, 3144974, 8125934, 8316840 and 20 more]; diglyceride [PMID 7612269, 8034732, 11048639, 11118617, 11395409].
GRB2 controls production of 1D-myo-inositol 1,4,5-trisphosphate; diglyceride [PMID 1334462, 2196173, 7612269, 8034732, 11048639, 11118617 and 2 more].
Each of PLCB1, PLCB2 controls production of 1D-myo-inositol 1,4,5-trisphosphate [PMID 1319997, 1328213, 1708307, 2558572, 3144974, 7683662 and 35 more]; diglyceride [PMID 7612269, 8034732, 11048639, 11118617, 11395409, 11672421 and 4 more].
PLCB3 controls production of 1D-myo-inositol 1,4,5-trisphosphate [PMID 1319997, 1328213, 1708307, 2558572, 3144974, 7683662 and 35 more]; diglyceride [PMID 1644792, 2167438, 7607669, 7612006, 7612269, 7633416 and 25 more].
PLCB4 controls production of 1D-myo-inositol 1,4,5-trisphosphate [PMID 11672421, 11752597, 15219998, 15343367, 17376402]; diglyceride [PMID 1644792, 2167438, 7607669, 7612006, 7612269, 7633416 and 25 more].
Each of PLCD1, PLCD4, PLCE1, PLCL1, PLCZ1 controls production of 1D-myo-inositol 1,4,5-trisphosphate; diglyceride [PMID 1644792, 2167438, 7607669, 7612006, 7633416, 7789993 and 16 more].
PLCG1 controls production of 1D-myo-inositol 1,4,5-trisphosphate [PMID 1319997, 1708307, 2558572, 3144974, 7486687, 8050374 and 34 more]; diglyceride [PMID 1644792, 2167438, 7486687, 7607669, 7612006, 7612269 and 31 more].
PLCG2 controls production of 1D-myo-inositol 1,4,5-trisphosphate [PMID 1319997, 1708307, 2558572, 3144974, 8125934, 8316840 and 28 more]; diglyceride [PMID 1334462, 1644792, 2167438, 2196173, 7607669, 7612006 and 31 more].
SOS1 controls production of 1D-myo-inositol 1,4,5-trisphosphate; diglyceride [PMID 7612269, 8034732, 11048639, 11118617, 11395409].
SOS2 controls production of 1D-myo-inositol 1,4,5-trisphosphate, diglyceride.
Found in complexes with one another: CGA, GNA11, TRHR.
Found in complexes with one another: GNA14, TRH, TRHR.
Found in complexes with one another: GNAQ, TRHR, TSHB.
Found in complexes with one another: CGA, GNB1, TRHR.
Found in complexes with one another: CGA, GNB2, TRHR.
Found in complexes with one another: CGA, GNB3, TRHR.
Found in complexes with one another: CGA, GNB4, TRHR.
Found in complexes with one another: CGA, GNB5, TRHR.
Found in complexes with one another: CGA, GNG10, TRHR.
Found in complexes with one another: CGA, GNG12, TRHR.
Found in complexes with one another: CGA, GNG2, TRHR.
Found in complexes with one another: CGA, GNG3, TRHR.
Found in complexes with one another: CGA, GNG4, TRHR.
Found in complexes with one another: CGA, GNG5, TRHR.
Found in complexes with one another: CGA, GNG7, TRHR.
Found in complexes with one another: CGA, GNG8, TRHR.
Found in complexes with one another: CGA, GNGT2, TRHR.
Found in complexes with one another: CGA, GNA14.
Found in complexes with one another: CGA, GNAQ.
Found in complexes with one another: GNA11, TRH.
Found in complexes with one another: GNAQ, TRH.
Found in complexes with one another: GNB1, TRH.
Found in complexes with one another: GNB2, TRH.
Found in complexes with one another: GNB3, TRH.
Found in complexes with one another: GNB4, TRH.
Found in complexes with one another: GNB5, TRH.
Found in complexes with one another: GNG10, TRH.
Found in complexes with one another: GNG12, TRH.
Found in complexes with one another: GNG2, TRH.
Found in complexes with one another: GNG3, TRH.
Found in complexes with one another: GNG4, TRH.
Found in complexes with one another: GNG5, TRH.
Found in complexes with one another: GNG7, TRH.
Found in complexes with one another: GNG8, TRH.
Found in complexes with one another: GNGT2, TRH.
Found in complexes with one another: GNA11, TSHB.
Found in complexes with one another: GNA14, TSHB.
Found in complexes with one another: GNB1, TSHB.
Found in complexes with one another: GNB2, TSHB.
Found in complexes with one another: GNB3, TSHB.
Found in complexes with one another: GNB4, TSHB.
Found in complexes with one another: GNB5, TSHB.
Found in complexes with one another: GNG10, TSHB.
Found in complexes with one another: GNG12, TSHB.
Found in complexes with one another: GNG2, TSHB.
Found in complexes with one another: GNG3, TSHB.
Found in complexes with one another: GNG4, TSHB.
Found in complexes with one another: GNG5, TSHB.
Found in complexes with one another: GNG7, TSHB.
Found in complexes with one another: GNG8, TSHB.
Found in complexes with one another: GNGT2, TSHB.

Genes (62): BLNK, BTK, CACNA1A, CACNA1B, CACNA1E, CACNB1, CACNB2, CACNB3, CACNB4, CGA, GNA11, GNA14, GNAQ, GNB1, GNB2, GNB3, GNB4, GNB5, GNG10, GNG12, GNG2, GNG3, GNG4, GNG5, GNG7, GNG8, GNGT2, GRB2, ITPR1, PLCB1, PLCB2, PLCB3, PLCB4, PLCD1, PLCD4, PLCE1, PLCG1, PLCG2, PLCL1, PLCZ1, PRKCA, PRKCB, PRKCD, PRKCE, PRKCG, PRKCH, PRKCI, PRKCQ, PRKCZ, SNAP23, SNAP25, SNAP29, SOS1, SOS2, STX3, TRH, TRHR, TSHB, VAMP1, VAMP2, VAMP3, VAMP8
Small molecules (5): 1-phosphatidyl-1D-myo-inositol 4,5-bisphosphate; 1D-myo-inositol 1,4,5-trisphosphate; GTP(4-); calcium(2+); diglyceride